A KEGG ortholog group

Pathways
  Two-component system (map02020)

Functional classification
  KEGG Orthology (KO) > Brite Hierarchies > Protein families: signaling and cellular processes > Secretion system
  KEGG Orthology (KO) > Brite Hierarchies > Protein families: signaling and cellular processes > Bacterial motility proteins
  Secretion system > Type II secretion system > Pilin secretion/fimbrial assembly protein
  Bacterial motility proteins > Pilus system > Pilus assembly proteins

The ortholog described above: type IV pilus assembly protein PilA
KEGG ortholog K02650
Symbol: pilA

Genes in model organisms
  Pseudomonas aeruginosa PAO1: pilA
  Synechocystis sp. PCC 6803: hofG, slr1456

Cross-references
  COG: COG2165
  TC: 3.A.15.2

References
  Friedrich A et al. Pilin-like proteins in the extremely thermophilic bacterium Thermus thermophilus HB27: implication in competence for natural transformation and links to type IV pilus biogenesis. Appl Environ Microbiol 69:3695-700 (2003) doi:10.1128/aem.69.7.3695-3700.2003
  Bhaya D et al. The role of an alternative sigma factor in motility and pilus formation in the cyanobacterium Synechocystis sp. strain PCC6803. Proc Natl Acad Sci U S A 96:3188-93 (1999) PMID:10077659 [Synechocystis]
  He Q and Vermaas W. Genetic deletion of proteins resembling Type IV pilins in Synechocystis sp. PCC 6803: their role in binding or transfer of newly synthesized chlorophyll. Plant Mol Biol 39:1175-88 (1999) PMID:10380804 [Synechocystis]
  Sergeyenko TV and Los DA. Identification of secreted proteins of the cyanobacterium Synechocystis sp. strain PCC 6803. FEMS Microbiol Lett 193:213-6 (2000) PMID:11111026 [Synechocystis]
  Yoshihara S et al. Mutational analysis of genes involved in pilus structure, motility and transformation competency in the unicellular motile cyanobacterium Synechocystis sp. PCC 6803. Plant Cell Physiol 42:63-73 (2001) PMID:11158445 [Synechocystis]
